Curated chemical-gene interactions, Comparative Toxicogenomics Database
Organism: organism not stated

The compound binds to protein:
- PTPN1 (PMID 35408611)

Compound: silidianin (MeSH C015505)
